# Primary mitochondrial disease
Organism: Homo sapiens
Source: UniProt keyword, keyword

Members (202):
- AARS2, ACAD9, AGK, AIFM1, ATP5F1A, ATP5F1D, ATP5F1E, ATP5MK, ATP5PO, ATPAF2, BCS1L, BOLA3, C1QBP, C2orf69, CARS2, COA3, COA5, COA6, COA8, COQ2, COQ4, COQ5, COQ6, COQ7, COQ8A, COQ9, COX10, COX11, COX14, COX15, COX16, COX20, COX4I1, COX5A, COX6A2, COX6B1, COX8A, CRLS1, CYC1, DGUOK, DNA2, DNAJC30, EARS2, ELAC2, FARS2, FASTKD2, FBXL4, FDX2, FLAD1, FOXRED1
- GATB, GATC, GFER, GFM1, GFM2, GTPBP3, IBA57, ISCA2, LIG3, LRPPRC, LYRM4, LYRM7, MARS2, MGME1, MICOS13, MIEF2, MIPEP, MPV17, MRM2, MRPL12, MRPL3, MRPL39, MRPL44, MRPS14, MRPS16, MRPS2, MRPS22, MRPS23, MRPS25, MRPS28, MRPS34, MRPS7, MT-ATP6, MT-ATP8, MT-CO1, MT-CO2, MT-CO3, MT-CYB, MT-ND1, MT-ND2, MT-ND3, MT-ND4, MT-ND4L, MT-ND5, MT-ND6, MTFMT, MTO1, MTRFR, NARS2, NDUFA1
- NDUFA10, NDUFA11, NDUFA12, NDUFA13, NDUFA2, NDUFA4, NDUFA6, NDUFA8, NDUFA9, NDUFAF1, NDUFAF2, NDUFAF3, NDUFAF4, NDUFAF5, NDUFAF6, NDUFAF8, NDUFB10, NDUFB11, NDUFB3, NDUFB7, NDUFB8, NDUFB9, NDUFC2, NDUFS1, NDUFS2, NDUFS3, NDUFS4, NDUFS6, NDUFS7, NDUFS8, NDUFV1, NDUFV2, NFS1, NFU1, NSUN3, NUBPL, OPA1, PDHA1, PDSS1, PDSS2, PET100, PET117, PINK1, PNPLA4, PNPT1, POLG, POLG2, POLRMT, PRICKLE3, PRORP
- PTCD3, PUS1, QRSL1, RMND1, RNASEH1, RRM1, RRM2B, SCO1, SCO2, SDHA, SDHAF1, SDHB, SDHD, SFXN4, SLC25A10, SLC25A21, SLC25A26, SLC25A3, SLC25A4, SUCLA2, SUCLG1, SURF1, TACO1, TAMM41, TARS2, TEFM, TFAM, TIMM22, TIMMDC1, TK2, TMEM126B, TMEM70, TOP3A, TRIT1, TRMT10C, TRMT5, TSFM, TTC19, TUFM, TWNK, TXN2, TYMP, UQCC2, UQCC3, UQCRB, UQCRC2, UQCRFS1, UQCRH, UQCRQ, VARS2
- WARS2, YARS2